ModelSEED biochemistry: compounds

GAR 936 (cpd08806): formula C29H40N5O8, charge 1, mass 585.0; SMILES CN(C)c1cc(NC(=O)C[NH2+]C(C)(C)C)c(O)c2c1C[C@H]1C[C@H]3[C@H]([NH+](C)C)C([O-])=C(C(N)=O)C(=O)[C@@]3(O)C(O)=C1C2=O; InChIKey FPZLLRFZJZRHSY-HJYUBDRYSA-O; synonyms (1S,4aS,11aR,12aS)-8-[2-(tert-butylammonio)acetamido]-3-carbamoyl-10-(dimethylamino)-1-(dimethylammonio)-4a,5,7-trihydroxy-4,6-dioxo-1,4,4a,6,11,11a,12,12a-octahydrotetracen-2-olate; Tigecycline; WAY-GAR-936; tigecycline; KEGG C12012; MetaCyc CPD-19260; ChEBI 142708; reaction: NADPH + O2 + H+ + GAR 936 => H2O + NADP + 11-hydroxytigecycline (rxn41600)
Daptomycin (cpd08807): formula C72H98N17O26, charge -3, mass 1616.0; SMILES CCCCCCCCCC(=O)N[C@@H](Cc1c[nH]c2ccccc12)C(=O)N[C@@H](CC(N)=O)C(=O)N[C@@H](CC(=O)[O-])C(=O)NC1C(=O)NCC(=O)N[C@@H](CCC[NH3+])C(=O)N[C@@H](CC(=O)[O-])C(=O)N[C@H](C)C(=O)N[C@@H](CC(=O)[O-])C(=O)NCC(=O)N[C@H](CO)C(=O)N[C@@H](C(C)CC(=O)[O-])C(=O)N[C@@H](CC(=O)c2ccccc2N)C(=O)OC1C; InChIKey DOAKLVKFURWEDJ-OFNKPWESSA-K; KEGG C12013
Chloroeremomycin (cpd08808): formula C73H90Cl2N10O26, charge 2, mass 1592.0; SMILES C[NH2+][C@H](CC(C)C)C(=O)N[C@H]1C(=O)N[C@@H](CC(N)=O)C(=O)N[C@H]2C(=O)N[C@H]3C(=O)N[C@H](C(=O)N[C@H](C(=O)[O-])c4cc(O)cc(O)c4-c4cc3ccc4O)[C@H](O[C@H]3C[C@](C)([NH3+])[C@@H](O)[C@H](C)O3)c3ccc(c(Cl)c3)Oc3cc2cc(c3O[C@@H]2O[C@H](CO)[C@@H](O)[C@H](O)[C@H]2O[C@H]2C[C@](C)([NH3+])[C@@H](O)[C@H](C)O2)Oc2ccc(cc2Cl)[C@H]1O; InChIKey XJHXLMVKYIVZTE-LOALFDMRSA-P; synonyms Chloroorienticin A; KEGG C12014; ChEBI 85488; reaction: dTDP-L-vancosamine + Chloroorienticin B <=> H+ + dTDP + Chloroeremomycin (rxn52180)
A47934 (cpd08809): formula C58H43Cl3N7O21S, charge -1, mass 1309.0; SMILES [NH3+][C@H]1C(=O)N[C@@H]2Cc3ccc(c(Cl)c3)Oc3cc4cc(c3O)Oc3ccc(cc3Cl)[C@@H](O)[C@@H]3NC(=O)[C@H](NC(=O)[C@@H]4NC(=O)[C@@H](NC2=O)c2cc(O)cc(c2)Oc2cc1ccc2OS(=O)(=O)[O-])c1cc(Cl)c(O)c(c1)-c1c(O)cc(O)cc1[C@@H](C(=O)[O-])NC3=O; InChIKey HRGFAEUWEMDRRZ-QLRHZSCISA-M; synonyms Antibiotic A 47934; KEGG C12016; reaction: Adenosine 3-5-bisphosphate + A47934 => 3-phosphoadenylylsulfate + Desulfo-A47934 (rxn40401)
MK826 (cpd08810): formula C21H21N3O7S2, charge -2, mass 491.0; SMILES CC(O)C1C(=O)N2C(C(=O)[O-])=C(SC3NC(C(=O)Nc4cccc(C(=O)[O-])c4)CS3)C(C)C12; InChIKey WQQHQJCEAFGLEA-UHFFFAOYSA-L; KEGG C12017
SM-17466 (cpd08811): formula C20H20N4O5S2, charge 0, mass 460.0; SMILES C[C@@H](O)[C@H]1C(=O)N2C(C(=O)[O-])=C(Sc3nc(-c4cc[n+](CC(N)=O)cc4)cs3)[C@H](C)[C@H]12; InChIKey RRTBMNWYYYTAEH-XEQNPHJVSA-N; KEGG C12018
2-(Biaryl)carbapenems (cpd08812): formula C21H18NO4, charge -1, mass 348.0; SMILES CC(O)C1C(=O)N2C(C(=O)[O-])=C(c3ccc(-c4ccccc4)cc3)CC12; InChIKey ANDVEUKOOBWYKC-UHFFFAOYSA-M; KEGG C12019
ABT-773 (cpd08813): formula C42H60N3O10, charge 1, mass 766.0; SMILES CC[C@H]1OC(=O)[C@H](C)C(=O)[C@H](C)[C@@H](O[C@@H]2O[C@H](C)C[C@H]([NH+](C)C)[C@H]2O)[C@@](C)(OC/C=C/c2cnc3ccccc3c2)C[C@@H](C)C(=O)[C@H](C)[C@H]2NC(=O)O[C@@]21C; InChIKey PENDGIOBPJLVBT-HMMOOPTJSA-O; synonyms A-195773; Abbott-195773; Cethromycin; KEGG C12020
Alanylphosphate (cpd08814): formula C3H7NO5P, charge -1, mass 169.0; SMILES C[C@@H]([NH3+])C(=O)OP(=O)([O-])[O-]; InChIKey HNBPGMZUKDCQEE-UWTATZPHSA-M; synonyms D-Alanyl-phosphate; KEGG C12021
Phosphophosphinate (cpd08815): formula C6H13NO7P2, charge -2, mass 273.0; SMILES C[C@@H](CP(=O)(OP(=O)([O-])[O-])[C@@H](C)[NH3+])C(=O)[O-]; InChIKey BAIYWTZQRMCJBV-FMMPLYQGSA-L; KEGG C12022
Undecylprodigiosin (cpd08816): formula C25H35N3O, charge 0, mass 393.0; SMILES CCCCCCCCCCCc1ccc(/C=C2/N=C(c3ccc[nH]3)C=C2OC)[nH]1; InChIKey HIYSWASSDOXZLC-HKOYGPOVSA-N; synonyms 2-((3-Methoxy-5-(1H-pyrrol-2-yl)-2H-pyrrol-2-ylidene)methyl)-5- undecyl-1H-pyrrole; 2-((3-Methoxy-5-(1H-pyrrol-2-yl)-2H-pyrrol-2-ylidene)methyl)-5-undecyl-1H-pyrrole; KEGG C12023
CDA (cpd08817): formula C67H76N14O26, charge -4, mass 1492.0; SMILES CCCC1OC1C(=O)N[C@@H](CO)C(=O)N[C@@H]1C(=O)N[C@H](Cc2c[nH]c3ccccc23)C(=O)N[C@@H](CC(=O)[O-])C(=O)N[C@@H](CC(=O)[O-])C(=O)N[C@H](c2ccc(O)cc2)C(=O)N[C@@H](CC(=O)[O-])C(=O)NCC(=O)N[C@H]([C@H](O)C(N)=O)C(=O)N[C@@H](C(C)CC(=O)[O-])C(=O)N[C@@H](Cc2c[nH]c3ccccc23)C(=O)OC1C; InChIKey XBPJBGYZBLYHLT-WSMHCRMLSA-J; synonyms Calcium-dependent antibiotic; KEGG C12024
2,6-Diamino-7-hydroxy-azelaic acid (cpd08818): formula C9H18N2O5, charge 0, mass 234.0; SMILES [NH3+]C(CCCC([NH3+])C(O)CC(=O)[O-])C(=O)[O-]; InChIKey XMYUTJGBCFJNFF-UHFFFAOYSA-N; KEGG C12025
2-Amino-9,10-epoxy-8-oxodecanoic acid (cpd08820): formula C10H17NO4, charge 0, mass 215.0; SMILES [NH3+][C@@H](CCCCCC(=O)C1CO1)C(=O)[O-]; InChIKey PFDHVDFPTKSEKN-JAVCKPHESA-N; KEGG C12027
2-Butenyl-4-methylthreonine (cpd08821): formula C9H17NO3, charge 0, mass 187.0; SMILES C/C=C/C[C@@H](C)[C@@H](O)[C@H]([NH3+])C(=O)[O-]; InChIKey RPALEGQGCGCFCX-FIWMUJSFSA-N; synonyms (E)-2-Butenyl-4-methyl-threonine; KEGG C12029
Mycosubtilin (cpd08822): formula C37H51N12O14R, charge 0, mass 888.0; SMILES *C1CC(=O)N[C@@H](CC(N)=O)C(=O)N[C@H](Cc2ccc(O)cc2)C(=O)N[C@H](CC(N)=O)C(=O)N[C@@H](CCC(N)=O)C(=O)N2CCC[C@H]2C(=O)N[C@H](CO)C(=O)N[C@@H](CC(N)=O)C(=O)N1; synonyms a mycosubtilin; KEGG C12030; MetaCyc CPD-18042
LY333328 (cpd08825): formula C86H99Cl3N10O26, charge 2, mass 1792.0; SMILES C[NH2+][C@H](CC(C)C)C(=O)N[C@H]1C(=O)N[C@@H](CC(N)=O)C(=O)N[C@H]2C(=O)N[C@H]3C(=O)N[C@H](C(=O)N[C@H](C(=O)[O-])c4cc(O)cc(O)c4-c4cc3ccc4O)[C@H](O[C@H]3C[C@](C)([NH3+])[C@@H](O)[C@H](C)O3)c3ccc(c(Cl)c3)Oc3cc2cc(c3O[C@@H]2O[C@H](CO)[C@@H](O)[C@H](O)[C@H]2O[C@H]2C[C@](C)([NH2+]Cc3ccc(-c4ccc(Cl)cc4)cc3)[C@@H](O)[C@H](C)O2)Oc2ccc(cc2Cl)[C@H]1O; InChIKey VHFGEBVPHAGQPI-LXKZPTCJSA-P; synonyms Chlorobiphenyl-chloroeremomycin; Oritavancin; KEGG C12034
Chlorobiphenyl-vancomycin (cpd08826): formula C79H85Cl3N9O24, charge 1, mass 1648.0; synonyms chlorobiphenyl vancomycin; KEGG C12035; MetaCyc CPD0-2605
Chlorobiphenyl-desleucyl-vancomycin (cpd08827): formula C72H71Cl3N8O23, charge 0, mass 1520.0; SMILES C[C@@H]1O[C@@H](O[C@H]2[C@H](Oc3c4cc5cc3Oc3ccc(cc3Cl)[C@@H](O)[C@@H]([NH3+])C(=O)N[C@@H](CC(N)=O)C(=O)N[C@H]5C(=O)N[C@H]3C(=O)[N-][C@H](C(=O)N[C@H](C(=O)[O-])c5cc(O)cc(O)c5-c5cc3ccc5O)[C@H](O)c3ccc(c(Cl)c3)O4)O[C@H](CO)[C@@H](O)[C@@H]2O)C[C@](C)([NH2+]Cc2ccc(-c3ccc(Cl)cc3)cc2)[C@@H]1O; InChIKey CCUNBDWHKVFFIA-XDMXBEBWSA-N; KEGG C12036
Epothilone D (cpd08830): formula C27H41NO5S, charge 0, mass 491.0; SMILES C/C1=C/C[C@@H](/C(C)=C/c2csc(C)n2)OC(=O)C[C@H](O)C(C)(C)C(=O)[C@H](C)[C@@H](O)[C@@H](C)CCC1; InChIKey XOZIUKBZLSUILX-GIQCAXHBSA-N; synonyms (-)-desoxyepothilone B; (-)-epothilone D; (4S,7R,8S,9S,13Z,16S)-4,8-dihydroxy-5,5,7,9,13-pentamethyl-16-[(1E)-1-(2-methyl-1,3-thiazol-4-yl)prop-1-en-2-yl]oxacyclohexadec-13-ene-2,6-dione; 12,13-deoxyepothilone B; 12,13-desoxyepothilone B; Desoxyepothilone b; Epo D; KOS 862; KEGG C12039; ChEBI 29579; reaction: O2 + 2 H+ + Epothilone D + 2 reduced [2Fe-2S]-[ferredoxin] <=> H2O + Epothilone B + 2 oxidized [2Fe-2S]-[ferredoxin] (rxn52513)
Telomestatin (cpd08831): formula C26H14N8O7S, charge 0, mass 582.0; SMILES Cc1oc2nc1-c1nc(co1)-c1nc(co1)-c1nc(co1)-c1nc(co1)-c1nc(co1)C1=NC(CS1)c1nc-2c(C)o1; InChIKey YVSQVYZBDXIXCC-UHFFFAOYSA-N; KEGG C12040
Tyrocidine (cpd08832): formula C66H88N13O13, charge 1, mass 1270.0; SMILES CC(C)C[C@@H]1NC(=O)[C@H](CCC[NH3+])NC(=O)[C@H](C(C)C)NC(=O)[C@H](Cc2ccc(O)cc2)NC(=O)[C@H](CCC(N)=O)NC(=O)[C@H](CC(N)=O)NC(=O)[C@@H](Cc2ccccc2)NC(=O)[C@H](Cc2ccccc2)NC(=O)[C@@H]2CCCN2C(=O)[C@@H](Cc2ccccc2)NC1=O; InChIKey GSXRBRIWJGAPDU-BBVRJQLQSA-O; KEGG C12041
Fengycin (cpd08833): formula C72H109N12O20, charge -1, mass 1461.0; SMILES CCCCCCCCCCCCC[C@@H](O)CC(=O)N[C@@H](CCC(=O)[O-])C(=O)N[C@H](CCC[NH3+])C(=O)N[C@H]1Cc2ccc(cc2)OC(=O)[C@H]([C@@H](C)CC)NC(=O)[C@@H](Cc2ccc(O)cc2)NC(=O)[C@H](CCC(N)=O)NC(=O)[C@@H]2CCCN2C(=O)[C@@H](C)NC(=O)[C@H](CCC(=O)[O-])NC(=O)[C@@H]([C@@H](C)O)NC1=O; InChIKey CUOJDWBMJMRDHN-VIHUIGFUSA-M; KEGG C12042
Surfactin (cpd08834): formula C53H91N7O13, charge -2, mass 1033.0; SMILES CC(C)CCCCCCCCC[C@@H]1CC(=O)N[C@@H](CCC(=O)[O-])C(=O)N[C@@H](CC(C)C)C(=O)N[C@H](CC(C)C)C(=O)N[C@@H](C(C)C)C(=O)N[C@@H](CC(=O)[O-])C(=O)N[C@H](CC(C)C)C(=O)N[C@@H](CC(C)C)C(=O)O1; InChIKey NJGWOFRZMQRKHT-WGVNQGGSSA-L; KEGG C12043
C15003P3 (cpd08836): formula C32H43ClN2O9, charge 0, mass 634.0; SMILES COc1cc2cc(c1Cl)N(C)C(=O)C[C@H](OC(=O)C(C)C)[C@]1(C)O[C@H]1[C@H](C)[C@@H]1C[C@@](O)(NC(=O)O1)[C@H](OC)/C=C/C=C(\C)C2; InChIKey OPQNCARIZFLNLF-JBHFWYGFSA-N; synonyms 2'-De(acetylmethylamino)-2'-methylmaytansine; AP-3; Ansamitocin P-3; Ansamitocin P3; Ansamitosin P-3; Ansamitosin P3; Antibiotic C15003P3; Maytansinol isobutyrate; KEGG C12045; MetaCyc CPD-21935; reaction: S-Adenosyl-L-methionine + N-Demethylansamitocin P-3 <=> S-Adenosyl-homocysteine + H+ + C15003P3 (rxn16697)
Teicoplanin A2-2 (cpd08837): formula C88H96Cl2N9O33, charge -1, mass 1876.0; SMILES CC(=O)N[C@H]1[C@H](O[C@@H]2c3ccc(c(Cl)c3)Oc3cc4cc(c3O[C@@H]3O[C@H](CO)[C@@H](O)[C@H](O)[C@H]3NC(=O)CCCCCCC(C)C)Oc3ccc(cc3Cl)C[C@H]3NC(=O)[C@H](N)c5ccc(O)c(c5)Oc5cc(O)cc(c5)[C@H](NC3=O)C(=O)N[C@H]4C(=O)N[C@H]3C(=O)N[C@@H]2C(=O)N[C@H](C(=O)[O-])c2cc(O)cc(O[C@H]4O[C@H](CO)[C@@H](O)[C@H](O)[C@@H]4O)c2-c2cc3ccc2O)O[C@H](CO)[C@@H](O)[C@@H]1O; InChIKey GHOXVFYORXUCPY-PKMGYIMSSA-M; synonyms Teichomycin A2 factor 2; KEGG C12046
Nanchangmycin (cpd08838): formula C47H78NaO14, charge -1, mass 865.0; SMILES CO[C@H]1CC[C@@H](O[C@H]2C[C@H]([C@]3(C)CC[C@]4(C[C@H](O)[C@@H](C)[C@@H]([C@@H](C)/C=C(\C)C(=O)[C@H](C)C[C@H](C)C(=O)[O-])O4)O3)O[C@]3(O[C@@H]([C@H]4O[C@@](O)(CO)[C@H](C)C[C@@H]4C)C[C@@H]3C)[C@@H]2C)O[C@H]1C.[NaH]; InChIKey CYGWTJMCJJCQOD-YIQDADEHSA-M; KEGG C12047
Griseorhodin A (cpd08839): formula C25H16O12, charge 0, mass 508.0; SMILES COC1=CC(=O)c2c(O)c3c(c(O)c2C1=O)OC1(Oc2c(cc4cc(C)oc(=O)c4c2O)C2OC21)C3O; InChIKey MRNNMFMPNANLHB-UHFFFAOYSA-N; KEGG C12048
Neocarzinostatin chromophore (cpd08840): formula C35H34NO12, charge 1, mass 660.0; SMILES C[NH2+][C@H]1[C@@H](O[C@@H]2/C3=C/C#C[C@H]4O[C@@]4([C@H]4COC(=O)O4)C#CC3=C[C@H]2OC(=O)c2c(O)ccc3c(C)cc(OC)cc23)O[C@H](C)[C@H](O)[C@@H]1O; InChIKey QZGIWPZCWHMVQL-UIYAJPBUSA-O; synonyms (+)-neocarzinostatin chromophore; KEGG C12049; MetaCyc CPD-16912
Everninomicin (cpd08841): formula C70H96Cl2NO38, charge -1, mass 1628.0; SMILES COC[C@H]1O[C@@H](O[C@@H]2OC[C@@H]3O[C@@]4(OC[C@@H](OC(=O)c5c(C)cc(O)cc5O)[C@@H]5OCO[C@H]54)O[C@H]3[C@H]2O)C(OC)[C@@H](O)C1O[C@@H]1O[C@H](C)[C@H](OC)[C@@H](O[C@@H]2O[C@H](C)[C@H]3OC4(C[C@@H](O)[C@H](O[C@H]5C[C@@H](O[C@@H]6C[C@](C)([N+](=O)[O-])[C@@H](OC)[C@H](C)O6)[C@H](OC(=O)c6c(C)c(Cl)c([O-])c(Cl)c6OC)[C@@H](C)O5)[C@@H](C)O4)O[C@]3(C)[C@@H]2O)[C@H]1O; InChIKey UPADRKHAIMTUCC-JBNGTWNESA-M; synonyms Everninomycin; evernonimycin; KEGG C12050; MetaCyc CPD-16431
BRN1070340 (cpd08842): formula C48H49N13O9S6, charge 0, mass 1143.0; SMILES C/C=C(\NC(=O)c1csc(-c2csc(-c3ccc4c(n3)-c3csc(n3)[C@H]([C@@H](C)O)NC(=O)c3csc(n3)[C@@H](C(C)C)NC(=O)c3csc(n3)/C(=C/C)NC(=O)[C@H]([C@@H](C)O)NC(=O)c3csc-4n3)n2)n1)C(=O)NC[C@H](C)O; InChIKey MQGFYNRGFWXAKA-GXSYYHJRSA-N; synonyms Micrococcin; Micrococcin P1; KEGG C12051
Thiocillin (cpd08843): formula C49H51N13O8S6, charge 0, mass 1141.0; SMILES C/C=C(\NC(=O)c1csc(-c2csc(-c3ccc4c(n3)-c3csc(n3)[C@H](C(C)C)NC(=O)c3csc(n3)[C@@H](C(C)C)NC(=O)c3csc(n3)/C(=C/C)NC(=O)[C@H]([C@@H](C)O)NC(=O)c3csc-4n3)n2)n1)C(=O)NC[C@H](C)O; InChIKey IXZWXEVFYZMXCG-ZRBNMRFGSA-N; KEGG C12052
Nosiheptide (cpd08844): formula C51H43N13O12S6, charge 0, mass 1221.0; SMILES C=C(NC(=O)c1csc(-c2nc3c(cc2O)-c2nc(cs2)C(=O)N[C@@H]([C@@H](C)O)C(=O)N/C(=C\C)c2nc(cs2)C(=O)N[C@@H]2CC(O)C(=O)OCc4cccc5[nH]c(c(C)c45)C(=O)SC[C@H](NC(=O)c4csc2n4)c2nc-3cs2)n1)C(N)=O; InChIKey OQAOHXRUMXWDLQ-HWXLCPHQSA-N; KEGG C12053
Sulfamycin B (cpd08846): formula C54H52N16O16S2, charge 0, mass 1244.0; SMILES C=C(NC(=O)C(=C)NC(=O)C(=C)NC(=O)c1ccc2c(n1)-c1coc(n1)C(=C)NC(=O)C(=C)NC(=O)c1nc(oc1C)/C(=C/C)NC(=O)c1csc(n1)[C@@H](OC)NC(=O)c1nc(oc1C)/C(=C/C(C)O)NC(=O)[C@H]([C@@H](C)O)NC(=O)c1csc-2n1)C(N)=O; InChIKey HLGFNEKJPGHMHW-WQQXHNPUSA-N; KEGG C12055
Actinonin (cpd08847): formula C19H35N3O5, charge 0, mass 385.0; SMILES CCCCC[C@H](CC(=O)NO)C(=O)N[C@H](C(=O)N1CCC[C@H]1CO)C(C)C; InChIKey XJLATMLVMSFZBN-VYDXJSESSA-N; KEGG C12056; MetaCyc CPD0-1358